Reaction: H2O + D-Val-Leu-Lys-thiobenzyl ester <-> Benzylthiol + D-Val-Leu-Lys (SABIO-RK)

Rattus norvegicus: trypsin (EC 3.4.21.4), Prss2 (P00763). Source: Activating a zymogen without proteolytic processing: mutation of Lys15 and Asn194 activates trypsinogen (PMID 9819212).
  H2O + D-Val-Leu-Lys-thiobenzyl ester => Benzylthiol + D-Val-Leu-Lys; Km(D-Val-Leu-Lys-thiobenzyl ester) 0.01 M, kcat 0.07 s^-1, concentration(D-Val-Leu-Lys-thiobenzyl ester) 3e-05 to 0.0015 M, kcat/Km(D-Val-Leu-Lys-thiobenzyl ester) 7.2 ± 0.5 M^-1 s^-1